Ssbp4: innate immunity interactions
Curated in InnateDB. Organism: Mus musculus.

Ssbp4 interacts with Ercc8 (physical association). pull down, PMID 20211142